MNXR171764: reaction in the MetaNetX namespace

Reaction: dGTP (MNXM344) + a 2'-deoxyribonucleoside 5'-phosphate (MNXM6057) = dGDP (MNXM436) + a 2'-deoxyribonucleoside 5'-diphosphate (MNXM732586)
Not balanced or not checked.

The same reaction in each source database:
- Rhea 62128: a 2'-deoxyribonucleoside 5'-phosphate + dGTP = a 2'-deoxyribonucleoside 5'-diphosphate + dGDP
